Reaction: alpha-D-glucosyl-(1->3)-beta-D-mannose + (alpha-D-mannosyl)6-beta-D-mannosyl-diacetylchitobiosyl-L-asparagine (protein) = Glucosyl-(alpha-D-mannosyl)7-beta-D-mannosyl-diacetylchitobiosyl-L-asparagine, isoform B (protein) + H2O
Not balanced or not checked.
Compounds:
- alpha-D-glucosyl-(1->3)-beta-D-mannose (MNXM1105839; chebi:27554), C12H22O11, charge 0, SMILES OC[C@H]1O[C@H](O[C@@H]2[C@H](O)[C@H](O)O[C@H](CO)[C@H]2O)[C@H](O)[C@@H](O)[C@@H]1O
- (alpha-D-mannosyl)6-beta-D-mannosyl-diacetylchitobiosyl-L-asparagine (protein) (MNXM6538; biggM:m6masnB2)
- Glucosyl-(alpha-D-mannosyl)7-beta-D-mannosyl-diacetylchitobiosyl-L-asparagine, isoform B (protein) (MNXM7384; biggM:g1m7masnB)
- H2O (WATER; mnx:WATER), H2O, charge 0, SMILES [H]O[H]

The same reaction in each source database:
- BiGG: Glucose-1,3-mannose oligosaccharide + (alpha-D-mannosyl)6-beta-D-mannosyl-diacetylchitobiosyl-L-asparagine (protein) = H2O H2O + Glucosyl-(alpha-D-mannosyl)7-beta-D-mannosyl-diacetylchitobiosyl-L-asparagine, isoform B (protein)

Names: Endomannosidase (m6masnB2-producing), Golgi apparatus

Source identifiers: BiGG ENMAN5g
MetaNetX MNXR97930
